Organism: Pseudomonas aeruginosa PAO1
General function: transmembrane transport

Protein: Resistance-Nodulation-Cell Division (RND) triclosan efflux membrane fusion protein, TriA probable RND efflux membrane fusion protein precursor; Resistance-Nodulation-Cell Division (RND) triclosan efflux membrane fusion protein, TriA efflux membrane fusio (triA, PA0156); also called triA